Reaction: diphosphate (MNXM11) + L-alpha-Aminobutyryl-tRNA(Cys) (MNXM168086) + AMP (MNXM728294) = a tRNACys (MNXM162355) + (2S)-2-aminobutanoate (MNXM17054) + ATP (MNXM3)
Not balanced or not checked.
Compounds:
- diphosphate (MNXM11; chebi:33019), HO7P2, charge -3, SMILES [H]OP(=O)([O-])OP(=O)([O-])[O-]
- L-alpha-Aminobutyryl-tRNA(Cys) (MNXM168086; sabiorkM:23683)
- AMP (MNXM728294; chebi:456215), C10H12N5O7P, charge -2, SMILES NC1=NC=NC2=C1N=CN2[C@@H]1O[C@H](COP(=O)([O-])[O-])[C@@H](O)[C@H]1O
- a tRNACys (MNXM162355; metacycM:CYS-tRNAs), C28H34N11O21P3*, charge -3, SMILES [*]OP(=O)([O-])OC[C@H]1O[C@@H](N2C=CC(N)=NC2=O)[C@H](O)[C@@H]1OP(=O)([O-])OC[C@H]1O[C@@H](N2C=CC(N)=NC2=O)[C@H](O)[C@@H]1OP(=O)([O-])OC[C@H]1O[C@@H](N2C=NC3=C(N)N=CN=C32)[C@H](O)[C@@H]1O
- (2S)-2-aminobutanoate (MNXM17054; chebi:74359), C4H9NO2, charge 0, SMILES CC[C@H]([NH3+])C(=O)[O-]
- ATP (MNXM3; chebi:30616), C10H12N5O13P3, charge -4, SMILES NC1=NC=NC2=C1N=CN2[C@@H]1O[C@H](COP(=O)([O-])OP(=O)([O-])OP(=O)([O-])[O-])[C@@H](O)[C@H]1O

The same reaction in each source database:
- SABIO-RK: ATP + tRNA(Cys) + L-alpha-Aminobutyrate = Diphosphate + AMP + L-alpha-Aminobutyryl-tRNA(Cys)

Names: cysteine--tRNA ligase
EC numbers: 6.1.1.16 (cysteine--tRNA ligase)
Source identifiers: SABIO-RK 9641
MetaNetX MNXR133869
